Organism: Burkholderia ambifaria (strain ATCC BAA-244 / DSM 16087 / CCUG 44356 / LMG 19182 / AMMD) (Burkholderia cepacia (strain AMMD))

Member: Phosphate acyltransferase, gene plsX (Bamb_0996), UniProt Q0BH18, EC 2.3.1.274
  a fatty acyl-[ACP] + phosphate = an acyl phosphate + holo-[ACP] [RHEA:42292]
  Location: Cytoplasm
  Evidence for the pathway: by sequence model
Member: Glycerol-3-phosphate acyltransferase, gene plsY (Bamb_2604), UniProt Q0BCG3, EC 2.3.1.275
  an acyl phosphate + sn-glycerol 3-phosphate = a 1-acyl-sn-glycero-3-phosphate + phosphate [RHEA:34075]
  Location: Cell inner membrane; Multi-pass membrane protein
  Evidence for the pathway: by sequence model

Pathway: phospholipid metabolism (lipid metabolism) in Burkholderia ambifaria (strain ATCC BAA-244 / DSM 16087 / CCUG 44356 / LMG 19182 / AMMD) (Burkholderia cepacia (strain AMMD)).
